# diaminopimelate epimerase (Diaminopimelate epimerase, dapF, UniProt B7V5G9)

Organism: Pseudomonas aeruginosa LESB58
EC: 5.1.1.7
Copies in the complex: 2

## Reactions catalysed
L,L-diaminopimelate => meso-diaminopimelate

## Function
Catalyzes the stereoinversion of LL-2,6-diaminoheptanedioate (L,L-DAP) to meso-diaminoheptanedioate (meso-DAP), a precursor of L-lysine and an essential component of the bacterial peptidoglycan.